CMP-3-deoxy-D-manno-octulosonate biosynthesis in Paraburkholderia xenovorans (strain LB400)

Class: Nucleotide-sugar biosynthesis

Sub-pathway: CMP-3-deoxy-D-manno-octulosonate from 3-deoxy-D-manno-octulosonate and CTP
Step 1 of 1: 3-deoxy-manno-octulosonate cytidylyltransferase, gene kdsB (Bxeno_A3632), UniProt Q13UR9, EC 2.7.7.38
  3-deoxy-alpha-D-manno-oct-2-ulosonate + CTP = CMP-3-deoxy-beta-D-manno-octulosonate + diphosphate [RHEA:23448]
  Location: Cytoplasm
  Function: Activates KDO (a required 8-carbon sugar) for incorporation into bacterial lipopolysaccharide in Gram-negative bacteria.
  Evidence for the pathway: by sequence model
